ESC2 (SGD:S000002771)
Organism: Saccharomyces cerevisiae S288C
Type: Gene Ontology causal activity model

Annotated activities:
- ESC2 acts in mitotic sister chromatid cohesion [genetic interaction: PMID 18757937]
- ESC2 acts in silent mating-type cassette heterochromatin formation [mutant phenotype: PMID 11090616]
- ESC2 acts in mitotic intra-S DNA damage checkpoint signaling [mutant phenotype: PMID 19158388]
- ESC2 acts in double-strand break repair via homologous recombination [genetic interaction: PMID 19158388]
- ESC2 acts in positive regulation of protein sumoylation [mutant phenotype: PMID 23935535]
Other statements:
- ESC2 (located in nucleus) [direct assay: PMID 11090616]